Slc1a3
Organism: Mus musculus
Protein name: Excitatory amino acid transporter 1

Ligands in cell-cell communication lists:
1. Malic acid: listed by MEBOCOST; metabolite transporter